EC 2.5.1.58: protein farnesyltransferase

Other names: CAAX farnesyltransferase; FTase
Class: Transferases (EC 2.-.-.-) > Transferring alkyl or aryl groups, other than methyl groups (EC 2.5.-.-) > Transferring alkyl or aryl groups, other than methyl groups (EC 2.5.1.-)
Reaction catalysed:
- L-cysteinyl-[protein] + (2E,6E)-farnesyl diphosphate = S-(2E,6E)-farnesyl-L-cysteinyl-[protein] + diphosphate
Rhea reactions: L-cysteinyl-[protein] + (2E,6E)-farnesyl diphosphate = S-(2E,6E)-farnesyl-L-cysteinyl-[protein] + diphosphate (RHEA:13345)
Comments:
- This enzyme, along with EC 2.5.1.59 and EC 2.5.1.60, constitutes the protein prenyltransferase family of enzymes.
- Catalyzes the formation of a thioether linkage between the C-1 of an isoprenyl group and a cysteine residue fourth from the C-terminus of the protein.
- These protein acceptors have the C-terminal sequence CA(1)A(2)X, where the terminal residue, X, is preferably serine, methionine, alanine or glutamine; leucine makes the protein a substrate for EC 2.5.1.59.
- The enzymes are relaxed in specificity for A(1), but cannot act if A(2) is aromatic.
- Substrates of the prenyltransferases include Ras, Rho, Rab, other Ras-related small GTP-binding proteins, gamma-subunits of heterotrimeric G-proteins, nuclear lamins, centromeric proteins and many proteins involved in visual signal transduction.
Cofactors recorded on its proteins: Mg(2+) (11), Zn(2+) (10)

Swiss-Prot proteins (21 in 12 organisms):
- Arabidopsis thaliana (Mouse-ear cress): FTA (Q9LX33), FTB (Q38920)
- Bos taurus (Bovine): FNTA (P29702), FNTB (P49355)
- Candida albicans (Yeast): RAM2 (Q9Y765)
- Dictyostelium discoideum (Social amoeba): fntA (Q54RT9), fntB (Q55D51)
- Homo sapiens (Human): FNTA (P49354), FNTB (P49356)
- Mus musculus (Mouse): Fnta (Q61239), Fntb (Q8K2I1)
- Pisum sativum (Garden pea) (Lathyrus oleraceus): FTA (O24304), FTB (Q04903)
- Pyricularia oryzae (strain 70-15 / ATCC MYA-4617 / FGSC 8958) (Rice blast fungus) (Magnaporthe oryzae): RAM1 (G4MY67)
- Rattus norvegicus (Rat): Fnta (Q04631), Fntb (Q02293)
- Saccharomyces cerevisiae (strain ATCC 204508 / S288c) (Baker's yeast): RAM2 (P29703), RAM1 (P22007)
- Schizosaccharomyces pombe (strain 972 / ATCC 24843) (Fission yeast): cwp1 (O60052), cpp1 (O13782)
- Solanum lycopersicum (Tomato) (Lycopersicon esculentum): FTA (P93227)
